EC 1.14.14.81: flavanoid 3',5'-hydroxylase (BRENDA) (part 1 of 2)
Synonyms: Cyp75A, CYP75A31, CYP75A42, CYP75A47, CYP75A48, cytochrome P450-like flavonoid 3'5'-hydroxylase, DkF3'5'H, EC 1.14.13.88, F3',5'H, F3'5'H, flavonoid 3',5'-hydroxylase, flavonoid 3'5' hydroxylase, flavonoid 3'5'-hydroxylase, More, plant P450 flavonoid 3',5'-hydroxylase
KEGG pathways: Biosynthesis of secondary metabolites; Flavone and flavonol biosynthesis; Flavonoid biosynthesis
MetaCyc pathways: flavonol biosynthesis

Protein:
- Petunia sp., Eustoma grandiflorum, Catharanthus roseus, no activity in Chrysanthemum x morifolium, Vitis vinifera, no activity in Rosa hybrida, Viola sp., Phalaenopsis sp., Picea abies [de Vetten 1999, Robbins 2005, Leonard 2006, Seo 2007, Castellarin 2007b, Katsumoto 2007, Wang 2018, Hammerbacher 2018]
- Met210 genetic variant with light purple flowers; Glycine soja B09121 [Takahashi 2010]
- Met210 genetic variant with light purple flowers; w1 allele, Val210 genetic variant with white flowers; Glycine soja [Takahashi 2010]
- cv. Cabernet Sauvignon; Vitis vinifera [Castellarin 2007c]
- cv. Maciry, blue flower plants; Gentiana triflora [Nakatsuka 2006]
- cv. Old Glory Blue; Petunia x hybrida [Menting 1994]
- diploid potato clone W5281.2, female parent/purple tuber skin/genotype Ii RR Pp; Solanum tuberosum [Jung 2005]
- gene F3'5'H; Vitis vinifera [Castellarin 2007a]
- grape; Vitis vinifera [Kobayashi 2009]
- w1 allele, Val210 genetic variant with white flowers; Glycine soja Clark [Takahashi 2010]
- A0A1S5T865 (crossings of cv. Yingshuan and cv. Beiyue Danzhu from C. sinensis var. pubilimba); Camellia sinensis var. sinensis [Jin 2017]
- CYP75A1 (P48418); Petunia x hybrida [Shimada 1999, Shimada 2001, Seitz 2006]
- CYP75A2 (P37120); Solanum melongena [Seitz 2006]
- CYP75A4 (Q96581) (Gentiana triflora x Gentiana scabra cultivar Albireo, ornamental gentian plant); Gentiana triflora [Nakatsuka 2009]
- CYP75A6 (O04773); Campanula medium [Noda 2018, Noda 2017]
- CYP75A7 (O04790) (Lisianthus russelianus); Eustoma grandiflorum [Shimada 1999]
- D3W9H7 (gene CYP75A31); Solanum lycopersicum [Olsen 2010]
- F3',5'H (Q25C80) (cv. Momokorin, pink flower plants); Gentiana scabra [Nakatsuka 2006]
- f3',5'h (Q8LP20); Nierembergia sp. [Seitz 2006]
- F3'5'H (C6L1M3) (persimmon); Diospyros kaki [Akagi 2009]
- F3'5'H (D5M8Q4); Epimedium sagittatum [Huang 2012]
- F3'5'H (E0D4W0), F3'5'H (E0D4W1); Antirrhinum kelloggii [Ishiguro 2012]
- F3'5'H (F5A637); Dendrobium moniliforme [Whang 2011]
- F3'5'H1 (A3KLR7) (var. pubilimba, crossings of cv. Yingshuan, from C. sinensis var. sinenesis, and cv. Beiyue Danzhu); Camellia sinensis [Jin 2017]
- P (Q5EWY2); Solanum tuberosum [Seitz 2006]
- Q2PWV0, Q2PWV1, Q2PWV2, Q2PWV3, Q2PWV4 (Q2PWV0: fragment; cv. red cultivar Cabernet Sauvignon; Q2PWV1: fragment; cv. red cultivar Cabernet Sauvignon; Q2PWV2: fragment; cv. red cultivar Cabernet Sauvignon; Q2PWV3: fragment; cv. red cultivar Cabernet Sauvignon; Q2PWV4: fragment; cv. red cultivar Cabernet Sauvignon); Vitis vinifera [Castellarin 2006]
- Q2UYU7 (cv. Shiraz, gene F3',5'H1); Vitis vinifera [Bogs 2006]
- Q304Q4; Osteospermum hybrid cultivar [Seitz 2007a]
- Q304Q4 (cv. Bamba); Osteospermum hybrid cultivar [Seitz 2006]
- Q304Q4 (cv. Kalanga rosy); Osteospermum hybrid cultivar [Seitz 2007b]
- Q304Q5 (cv. Blue Bicolor); Pericallis cruenta [Seitz 2006]
- Q3C210 (cv. Cabernet Sauvignon, gene F3',5'h); Vitis vinifera [Jeong 2006]
- Q3YAF0 (cv. Big Chili); Phalaenopsis hybrid cultivar [Wang 2018]
- Q52YL8; Delphinium grandiflorum [Seitz 2006]
- Q6J210; Glandularia x hybrida [Seitz 2006]
- Q6YLS3; Glycine max [Seitz 2006]
- Q84NG3 (i.e. Gossypium maxicanum); Gossypium hirsutum [Seitz 2006]
- Q9FPN3 (blue potato bush); Lycianthes rantonnei [Seitz 2006]
- Q9FPN4 (line '01'); Callistephus chinensis [Seitz 2006]
- Q9FS35 (hybrid cultivar); Torenia hybrid cultivar [Seitz 2006]
- RpF3'5'H (A9ZMJ7); Rhododendron x pulchrum [Nakatsuka 2008]
- U3LXJ8; Billardiera heterophylla [Schwinn 2014]
- VFH (Q76LL4); Vinca major [Mori 2004, Seitz 2006]

Natural substrates and products:
- anthocyanin metabolism, detailed overview; Vitis vinifera [Castellarin 2007b]
- delphinidin biosynthesis; Gentiana triflora [Nakatsuka 2009]
- enzyme is involved in anthocyanin biosynthesis. When expressed as a transgene in the red-skinned cultivar Desiree changes tuber skin color from red to purple; Solanum tuberosum [Jung 2005]
- flavonoid pathway during berry development, anthocyanin synthesis takes place mainly in postveraison, detailed overview, metabolite and expression profiling; Vitis vinifera [Castellarin 2007c]
- key enzyme in the synthesis of 3',5'-hydroxylated anthocyanins, which are generally required for blue or purple flowers; Petunia x hybrida, Eustoma grandiflorum [Shimada 1999]
- key enzyme in the synthesis of 3',5'-hydroxylated anthocyanins, which are generally required for the expression of blue or purple flower color. Pigment composition analysis of transgenic plants suggests that the F3'5'H transgene not only creates or inhibits the biosynthetic pathway to 3',5'-hydroxylated anthocyanins but switches the pathway to 3',5'-hydroxylated or 3'-hydroxylated anthocyanins; Petunia x hybrida [Shimada 2001]
- substrate specificity of F3'H and the F3'5'H, flavonoid 3',5'-hydroxylase, EC 1.14.13.88, evolutionary derived from F3'H, is determined near the N-terminal end and the functional difference between these two enzymes near the C-terminal end, relatively few amino acids exchanges are required for the evolutionary extension of 3'- to 3',5'-hydroxylation activity, overview; Osteospermum hybrid cultivar [Seitz 2007a]
- the enzyme catalyzes the 3',5'-hydroxylation of dihydroflavonols, the precursors of purple anthocyanins; Petunia sp. [de Vetten 1999]
- the enzyme is a key enzyme in colour variation of the grape berry conforming to a peculiar pattern of genotype-specific expression of the whole set of anthocyanin genes in a direct transcript-metabolite phenotype relationship, the enzyme is involved in anthocyanin composition, colour intensity and colour hue of grapes at berry maturity, overview; Vitis vinifera [Castellarin 2007a]
- the enzyme is involved in biosynthesis of delphinidin-derived anthocyanins which are responsible for the rose to lilac flower colours of the petals, overview; Osteospermum hybrid cultivar [Seitz 2007b]
- the enzyme is involved in the biosynthetic pathway of delphinidin-based anthocyanins, as well as of the flavonols quercetin and myricetin and procyanidin and prodelphinidin, correlation of enzyme expression pattern and flavonoid composition, flavonoid composition in organs of Vitis vinifera, flavonoid biosynthetic pathways, overview; Vitis vinifera [Jeong 2006]
- the enzyme is the key enzyme for delphinidin biosynthesis in the flavonoid biosynthetic pathway, biosynthesis of colour pigments, overview; Gentiana triflora, Gentiana scabra [Nakatsuka 2006]
- the enzyme plays a role in the phenyl-propanoid pathway and the biosynthesis of cyanidin- and delphinidin-based anthocyanin pigments in the socalled red cultivars of grapevine, metabolic profiling and colour variations, overview, the enzyme is responsible for flavonoid accumulation in tissues; Vitis vinifera [Castellarin 2006]
- the hydroxylation pattern of the B-ring of flavonoids is determined by the activity of the flavonoid 3'-hydroxylase and flavonoid 3',5'-hydroxylase, phylogenetic analysis of sequences of both enzymes indicate that F3',5'H is recruited from F3'H before the divergence of angiosperms and gymnosperms, flavonoid biosynthesis pathways, overview; Petunia x hybrida, Vinca major, Pericallis cruenta, Delphinium grandiflorum, Glycine max, Gossypium hirsutum, Nierembergia sp., Lycianthes rantonnei, Solanum melongena, Solanum tuberosum, Torenia hybrid cultivar, Glandularia x hybrida, Callistephus chinensis, Osteospermum hybrid cultivar [Seitz 2006]
- transcriptional regulation of the enzyme in fruits, the enzyme is expressed after flowering, when proanthocyanidins are synthesized, accumulation of hydroxylated anthocyaniins in grape berries, flavonoid biosynthetic pathways, overview; Vitis vinifera [Bogs 2006]
- 2,3-(trans)-(+)-catechin + [reduced NADPH-hemoprotein reductase] + O2 -> 2,3-(trans)-(+)-gallocatechin + [oxidized NADPH-hemoprotein reductase] + H2O; Picea abies [Hammerbacher 2018]
- apigenin + [reduced NADPH-hemoprotein reductase] + O2 -> ?; Osteospermum hybrid cultivar, Petunia sp. [Seitz 2007a, Seo 2007]
- dihydrokaempferol + 2 [reduced NADPH-hemoprotein reductase] + 2 O2 -> 3',5'-dihydroxy-dihydrokaempferol + 2 [oxidized NADPH-hemoprotein reductase] + 2 H2O; Vitis vinifera [Castellarin 2006]
- dihydrokaempferol + 2 [reduced NADPH-hemoprotein reductase] + 2 O2 -> dihydromyricetin + 2 [oxidized NADPH-hemoprotein reductase] + 2 H2O; Vitis vinifera, Osteospermum hybrid cultivar, Petunia sp., Diospyros kaki [Bogs 2006, Jeong 2006, Seitz 2007a, Seo 2007, Seitz 2007b, Castellarin 2007b, Akagi 2009]
- dihydrokaempferol + 2 [reduced NADPH-hemoprotein reductase] + 2 O2 -> dihydromyricetin + 2 [oxidized NADPH-hemoprotein reductase] + 2 H2O (leads to synthesis of delphinidin); Viola sp. [Katsumoto 2007]
- dihydrokaempferol + 2 [reduced NADPH-hemoprotein reductase] + 2 O2 -> dihydromyricetin + 2 [oxidized NADPH-hemoprotein reductase] + 2 H2O (overall reaction); Phalaenopsis sp., Camellia sinensis var. sinensis, Camellia sinensis [Wang 2018, Jin 2017]
- dihydrokaempferol + [reduced NADPH-hemoprotein reductase] + O2 -> dihydroquercetin + [oxidized NADPH-hemoprotein reductase] + H2O; Phalaenopsis sp., Camellia sinensis var. sinensis, Camellia sinensis [Wang 2018, Jin 2017]
- dihydroquercetin + [reduced NADPH-hemoprotein reductase] + O2 -> 5'-hydroxydihydroquercetin + [oxidized NADPH-hemoprotein reductase] + H2O; Vitis vinifera [Castellarin 2006]
- dihydroquercetin + [reduced NADPH-hemoprotein reductase] + O2 -> ?; Petunia sp. [Seo 2007]
- dihydroquercetin + [reduced NADPH-hemoprotein reductase] + O2 -> dihydromyricetin + [oxidized NADPH-hemoprotein reductase] + H2O; Phalaenopsis sp., Picea abies, Camellia sinensis var. sinensis, Camellia sinensis [Wang 2018, Hammerbacher 2018, Jin 2017]
- leucocyanidin + [reduced NADPH-hemoprotein reductase] + O2 -> leucodelphinidin + [oxidized NADPH-hemoprotein reductase] + H2O; Picea abies [Hammerbacher 2018]
- naringenin + 2 [reduced NADPH-hemoprotein reductase] + 2 O2 -> (2S)-5,7,3',4',5'-pentahydroxyflavanone + 2 [oxidized NADPH-hemoprotein reductase] + 2 H2O; Vitis vinifera, Osteospermum hybrid cultivar, Petunia sp., Diospyros kaki [Bogs 2006, Jeong 2006, Seitz 2007a, Seo 2007, Akagi 2009]
- naringenin + [reduced NADPH-hemoprotein reductase] + O2 -> (2S)-eriodictyol + [oxidized NADPH-hemoprotein reductase] + H2O; Osteospermum hybrid cultivar, Vitis vinifera [Seitz 2007b, Castellarin 2007b]

Substrates and products:
- the enzyme hydroxylates a broad range of flavonoid substrates in vitro, 3',5'-hydroxylation, 3',4'-hydroxylation and 3',4',5'-hydroxylation occurs, overview; Petunia x hybrida, Pericallis cruenta, Delphinium grandiflorum, Glycine max, Gossypium hirsutum, Nierembergia sp., Lycianthes rantonnei, Solanum melongena, Solanum tuberosum, Torenia hybrid cultivar, Glandularia x hybrida, Callistephus chinensis, Osteospermum hybrid cultivar [Seitz 2006]
- the enzyme hydroxylates a broad range of flavonoid substrates in vitro, overview; Vinca major, Glycine max [Seitz 2006]
- the hydroxylase is responsible for the hydroxylation of the 5' position on the B ring of the flavonoid skeleton; Vitis vinifera [Castellarin 2007c]
- (2S)-naringenin + 2 [reduced NADPH-hemoprotein reductase] + 2 O2 -> (2S)-5,7,3',4',5'-pentahydroxyflavanone + 2 [oxidized NADPH-hemoprotein reductase] + 2 H2O; Petunia x hybrida, Vinca major, Pericallis cruenta, Delphinium grandiflorum, Glycine max, Gossypium hirsutum, Nierembergia sp., Lycianthes rantonnei, Solanum melongena, Solanum tuberosum, Torenia hybrid cultivar, Glandularia x hybrida, Callistephus chinensis, Osteospermum hybrid cultivar [Seitz 2006]
- 5,7,3',4'-tetrahydroxyflavanone + [reduced NADPH-hemoprotein reductase] + O2 -> 5,7,3',4',5'-pentahydroxyflavanone + [oxidized NADPH-hemoprotein reductase] + H2O; Petunia x hybrida [Menting 1994]
- 5,7,4'-trihydroxyflavanone + [reduced NADPH-hemoprotein reductase] + O2 -> 5,7,3',4'-tetrahydroxyflavanone + [oxidized NADPH-hemoprotein reductase] + H2O; Petunia x hybrida [Menting 1994]
- 5-deoxyleucopelargonidin + [reduced NADPH-hemoprotein reductase] + O2 -> ? + [oxidized NADPH-hemoprotein reductase] + H2O; Billardiera heterophylla [Schwinn 2014]
- apigenin + [reduced NADPH-hemoprotein reductase] + O2 -> 5,7,3',4',5'-pentahydroxyflavone + [oxidized NADPH-hemoprotein reductase] + H2O; Petunia x hybrida, Vinca major, Pericallis cruenta, Delphinium grandiflorum, Glycine max, Gossypium hirsutum, Nierembergia sp., Lycianthes rantonnei, Solanum melongena, Solanum tuberosum, Torenia hybrid cultivar, Glandularia x hybrida, Callistephus chinensis, Osteospermum hybrid cultivar [Seitz 2006]
- apigenin + [reduced NADPH-hemoprotein reductase] + O2 -> tricetin + [oxidized NADPH-hemoprotein reductase] + H2O; Billardiera heterophylla [Schwinn 2014]
- dihydrokaempferol + 2 [reduced NADPH-hemoprotein reductase] + 2 O2 -> dihydromyricetin + 2 [oxidized NADPH-hemoprotein reductase] + 2 H2O; Petunia x hybrida, Vinca major, Pericallis cruenta, Delphinium grandiflorum, Glycine max, Gossypium hirsutum, Nierembergia sp., Lycianthes rantonnei, Solanum melongena, Solanum tuberosum, Torenia hybrid cultivar, Glandularia x hybrida, Callistephus chinensis, Osteospermum hybrid cultivar, Viola sp., Dendrobium moniliforme, Billardiera heterophylla [Seitz 2006, Katsumoto 2007, Whang 2011, Schwinn 2014]
- dihydrokaempferol + 2 [reduced NADPH-hemoprotein reductase] + 2 O2 -> dihydromyricetin + 2 [oxidized NADPH-hemoprotein reductase] + 2 H2O (preferred substrate of the wild-type enzyme); Osteospermum hybrid cultivar [Seitz 2007a]
- dihydroquercetin + [reduced NADPH-hemoprotein reductase] + O2 -> 5'-hydroxydihydroquercetin + [oxidized NADPH-hemoprotein reductase] + H2O; Petunia x hybrida [Menting 1994]
- dihydroquercetin + [reduced NADPH-hemoprotein reductase] + O2 -> dihydromyricetin + [oxidized NADPH-hemoprotein reductase] + H2O; Antirrhinum kelloggii [Ishiguro 2012]
- kaempferol + 2 [reduced NADPH-hemoprotein reductase] + 2 O2 -> 5,7,3',4',5'-pentahydroxyflavone + 2 [oxidized NADPH-hemoprotein reductase] + 2 H2O; Petunia x hybrida, Vinca major, Pericallis cruenta, Delphinium grandiflorum, Glycine max, Gossypium hirsutum, Nierembergia sp., Lycianthes rantonnei, Solanum melongena, Solanum tuberosum, Torenia hybrid cultivar, Glandularia x hybrida, Callistephus chinensis, Osteospermum hybrid cultivar [Seitz 2006]
- kaempferol + [reduced NADPH-hemoprotein reductase] + O2 -> myricetin + [oxidized NADPH-hemoprotein reductase] + H2O; Billardiera heterophylla [Schwinn 2014]
- naringenin + 2 [reduced NADPH-hemoprotein reductase] + 2 O2 -> (2S)-5,7,3',4',5'-pentahydroxyflavanone + 2 [oxidized NADPH-hemoprotein reductase] + 2 H2O; Petunia x hybrida [Menting 1994]
- naringenin + 2 [reduced NADPH-hemoprotein reductase] + 2 O2 -> pentahydroxyflavanone + 2 [oxidized NADPH-hemoprotein reductase] + 2 H2O; Billardiera heterophylla [Schwinn 2014]

Cofactors:
- cytochrome b5 (expression of cytchrome b5 in grape berries is correlated to enzyme expression during fruit development phases, overview); Vitis vinifera [Bogs 2006]
- cytochrome b5 (required for full activity of flavonoid 3', 5'-hydroxylase); Petunia sp. [de Vetten 1999]
- cytochrome P450 (a cytochrome P450 enzyme); Osteospermum hybrid cultivar [Seitz 2007a]
- cytochrome P450 (enzyme is dependent on); Petunia sp. [de Vetten 1999]
- cytochrome P450 (inhibition by a polyclonal antibody that inhibits higher plant NADPH-cytochrome p450 reductase is consistent with the suggestion that flavonoid 3',5'-hydroxylase is a monooxygenase consisting of cytochrome p450 and a NADPH-cytochrome P-450 reductase); Petunia x hybrida [Menting 1994]
- cytochrome P450 (the enzyme is a member of the cytochrome P450 family); Petunia x hybrida, Eustoma grandiflorum [Shimada 1999]
- NADPH; Phalaenopsis sp., Camellia sinensis var. sinensis, Camellia sinensis [Wang 2018, Jin 2017]

Metals and ions:
- Fe2+ (a cytochrome P450 enzyme); Osteospermum hybrid cultivar [Seitz 2007a]

Activators (+):
- drought stress leads to upregulation of the enzyme and of total anthocyanin biosynthesis in berries from dehydrated plants, the anthocyanin composition is enriched in more hydroxylated and more methoxylated derivatives, metabolite profiling, overview; Vitis vinifera [Castellarin 2007b]
- transcriptional induction of the enzyme is temporally coordinated with the beginning of anthocyanin biosynthesis, the expression being 50fold higher in red berries versus green berries; Vitis vinifera [Castellarin 2006]
- water deficits increase total anthocyanin contents and highly upregulate the enzyme expression, overview; Vitis vinifera [Castellarin 2007c]
- 2-mercaptoethanol (maximal activation at 20 mM); Petunia x hybrida [Menting 1994]

Inhibitors (-):
- a polyclonal antibody that inhibits higher plant NADPH-cytochrome p450 reductase inhibits the flavonoid 3',5'-hydroxylase. No effect by diethylpyrocarbonate or phenylmethylsulfonyl fluoride; Petunia x hybrida [Menting 1994]
- 1-aminobenzotriazole; Petunia x hybrida [Menting 1994]
- CO; Petunia x hybrida [Menting 1994]
- cytochrome c (0.05 mM, complete inhibition); Petunia x hybrida [Menting 1994]
- decyl-beta-D-glucopyranoside (dose-dependent inhibition); Petunia x hybrida [Menting 1994]
- diethyldithiocarbamate; Petunia x hybrida [Menting 1994]
- Digitonin (dose-dependent inhibition); Petunia x hybrida [Menting 1994]
- dodecyl maltoside (dose-dependent inhibition); Petunia x hybrida [Menting 1994]
- Emulgen 911 (dose-dependent inhibition); Petunia x hybrida [Menting 1994]
- Emulgen 913 (dose-dependent inhibition); Petunia x hybrida [Menting 1994]
- heptyl-beta-D-glucopyranoside (dose-dependent inhibition); Petunia x hybrida [Menting 1994]
- hexyl-beta-D-glucopyranoside (dose-dependent inhibition); Petunia x hybrida [Menting 1994]
- Lubrol Px (dose-dependent inhibition); Petunia x hybrida [Menting 1994]
- Mega-10 (dose-dependent inhibition); Petunia x hybrida [Menting 1994]
- Mega-8 (dose-dependent inhibition); Petunia x hybrida [Menting 1994]
- Mega-9 (dose-dependent inhibition); Petunia x hybrida [Menting 1994]
- NEM; Petunia x hybrida [Menting 1994]
- Nonidet P40 (dose-dependent inhibition); Petunia x hybrida [Menting 1994]
- nonyl-beta-D-glucopyranoside (dose-dependent inhibition); Petunia x hybrida [Menting 1994]
- octyl-beta-D-glucopyranoside (dose-dependent inhibition); Petunia x hybrida [Menting 1994]
- RNAi (reduces transcript levels, thus affecting flower color, acylated delphinidins (dominating in the wild-type) including gentiodelphin are decreased to 12.0% while non-acylated delphinidins are increased to 66.0 and 69.7% (15.2% in wild-type) of total anthocyanins in two transformed strains (clone 1 lilac, clone 15 pale blue)); Gentiana triflora [Nakatsuka 2009]
- sodium cholate (dose-dependent inhibition); Petunia x hybrida [Menting 1994]
- sodium deoxycholate (dose-dependent inhibition); Petunia x hybrida [Menting 1994]
- Tetcyclacis; Petunia x hybrida [Menting 1994]
- Triton X-100 (dose-dependent inhibition); Petunia x hybrida [Menting 1994]
- Triton X-114 (dose-dependent inhibition); Petunia x hybrida [Menting 1994]
- Tween 20 (dose-dependent inhibition); Petunia x hybrida [Menting 1994]
- Tween 80 (dose-dependent inhibition); Petunia x hybrida [Menting 1994]
- Zwittergent (dose-dependent inhibition); Petunia x hybrida [Menting 1994]
- Zwittergent 3-08 (dose-dependent inhibition); Petunia x hybrida [Menting 1994]
- Zwittergent 3-10 (dose-dependent inhibition); Petunia x hybrida [Menting 1994]
- Zwittergent 3-12 (dose-dependent inhibition); Petunia x hybrida [Menting 1994]
- Zwittergent 3-14 (dose-dependent inhibition); Petunia x hybrida [Menting 1994]
- Zwittergent 3-16 (dose-dependent inhibition); Petunia x hybrida [Menting 1994]

KM:
- 0.001 mM for kaempferol (pH 7.0, 25°C); Billardiera heterophylla [Schwinn 2014]
- 0.001 mM for naringenin (pH 7.0, 25°C); Billardiera heterophylla [Schwinn 2014]
- 0.0058 mM for apigenin (pH 7.0, 25°C); Billardiera heterophylla [Schwinn 2014]
- 0.009 mM for dihydrokaempferol (pH 7.0, 25°C); Billardiera heterophylla [Schwinn 2014]

kcat:
- 10.6 s-1 for naringenin (pH 7.0, 25°C); Billardiera heterophylla [Schwinn 2014]
- 13.4 s-1 for apigenin (pH 7.0, 25°C); Billardiera heterophylla [Schwinn 2014]
- 17 s-1 for kaempferol (pH 7.0, 25°C); Billardiera heterophylla [Schwinn 2014]
- 81.4 s-1 for dihydrokaempferol (pH 7.0, 25°C); Billardiera heterophylla [Schwinn 2014]

kcat/KM:
- 10000 mM-1 s-1 for naringenin (pH 7.0, 25°C); Billardiera heterophylla [Schwinn 2014]
- 1700 mM-1 s-1 for kaempferol (pH 7.0, 25°C); Billardiera heterophylla [Schwinn 2014]
- 2300 mM-1 s-1 for apigenin (pH 7.0, 25°C); Billardiera heterophylla [Schwinn 2014]
- 900 mM-1 s-1 for dihydrokaempferol (pH 7.0, 25°C); Billardiera heterophylla [Schwinn 2014]

Specific activity:
- F3'5'H activity in ray floret enzyme extracts of 3 developmental stages, overview; Osteospermum hybrid cultivar [Seitz 2007b]
- activities of recombinant chimeric mutant enzymes, overview; Osteospermum hybrid cultivar [Seitz 2007a]
- 0.0000026 µmol/min/mg (recombinant wild-type F3'5'H); Osteospermum hybrid cultivar [Seitz 2007a]

Function:
- comparison of genetic variants and and Clark w1: flower petals of B09121 contain lower amounts of four major anthocyanins, i.e. malvidin 3,5-di-O-glucoside, petunidin 3,5-di-O-glucoside, delphinidin 3,5-di-O-glucoside and delphinidin 3-O-glucoside, common in purple flowers and contain small amounts of the 5'-unsubstituted versions of the above anthocyanins, peonidin 3,5-di-O-glucoside, cyanidin 3,5-di-O-glucoside and cyanidin 3-O-glucoside, suggesting that F3'5'H activity is reduced and flavonoid 3'-hydroxylase, EC 1.14.13.21, activity is increased compared to Clark w1 plants; Glycine soja [Takahashi 2010]
- evolution (identification of 202 tea accessions with 120 single nucleotide polymorphisms (SNPs) at F3'5'H locus, genotyping); Camellia sinensis var. sinensis, Camellia sinensis [Jin 2017]
- evolution (the F3'5'H gene in Phalaenopsis has a relatively large evolutionary distance to other plant F3'5'Hs); Phalaenopsis sp. [Wang 2018]
- malfunction (functional SNP allelic variants within F3'5'H governing the ratio of di/tri-hydroxylated catechins and catechin contents); Camellia sinensis var. sinensis, Camellia sinensis [Jin 2017]
- metabolism (essential in gentiodelphin (delphinidin 3-O-glucosyl-5-O-caffeoyl-glucosyl-3'-O-caffeoyl-glucoside) biosynthesis via flavonoid production causing the flower color of petals); Gentiana triflora [Nakatsuka 2009]
- metabolism (flavonoid biosynthesis, the relative expression of flavonoid 3'5' hydroxylase and similar genes compared to leucoanthocyanidin reductase correspond to seasonal expression balances); Diospyros kaki [Akagi 2009]
- metabolism (part of flavonoid biosynthetic pathway); Rhododendron x pulchrum [Nakatsuka 2008]
- metabolism (synthesis of delphinidin-based anthocyanins); Vitis vinifera [Kobayashi 2009]
- metabolism (the F3'5'H is a key enzyme of the phenylpropanoid pathway); Solanum lycopersicum [Olsen 2010]
- physiological function (Phalaenopsis genome contains the F3'5'H gene, which is the key gene for violet/blue colour, but the enzyme has no function in anthocyanin production); Phalaenopsis sp. [Wang 2018]
- physiological function (coexpression with Norway spruce and apple genes encoding the rest of the flavonoid pathway, PaCHS, PaF3H, PaF30H, MdDFR and PaLAR3, in Nicotiana benthamiana leaves. Catechin and 2,3-(trans)-(+)-gallocatechin accumulate in the leaves 7 days after Agrobacterium infiltration. There is a significant increase in the gallocatechin content of Norway spruce bark and wood after inoculation with the bark beetle-associated sap-staining fungus Endoconidiophora polonica. 2,3 (trans)-(+)-catechin is a stronger inhibitor of fungal growth, while 2,3 (trans)-(+)-gallocatechin is a stronger inhibitor of melanin biosynthesis); Picea abies [Hammerbacher 2018]
- physiological function (expression of CYP75A47 gene in petunia results in a color change from pale pink to purple. The petals expressing CYP75A47 gene contain an increased amount of 3',5'-hydroxylated anthocyanidin (malvidin, petunidin and delphinidin)); Antirrhinum kelloggii [Ishiguro 2012]
- physiological function (expression of CYP75A48 gene in petunia results in a color change from pale pink to purple. The petals expressing CYP75A48 gene contain an increased amount of 3',5'-hydroxylated anthocyanidin (malvidin, petunidin and delphinidin)); Antirrhinum kelloggii [Ishiguro 2012]
- physiological function (overexpression in petunia shows that it has no function in anthocyanin production); Phalaenopsis hybrid cultivar [Wang 2018]
- physiological function (pigment accumulation in the base of column of Dendrobium moniliforme is due to the preferential expression of the enzyme. The lack of colors in perianths is at least due to transcriptional control of the enzyme); Dendrobium moniliforme [Whang 2011]
- physiological function (the enzyme is involved in regulation of catechin contents in tea leaves); Camellia sinensis var. sinensis, Camellia sinensis [Jin 2017]
- physiological function (the expression levels of both flavonoid 3'-hydroxylase and flavonoid 3', 5'-hydroxylase, EC 1.14.14.82 and EC 1.14.14.81, respectively, correlate positively with the anthocyanin accumulation pattern in leaves from Epimedium sagittatum); Epimedium sagittatum [Huang 2012]

References:
[Shimada 1999] Shimada, Y.; Nakano-Shimada, R.; Ohbayashi, M.; Okinaka, Y.; Kiyokawa, S.; Kikuchi, Y. Expression of chimeric P450 genes encoding flavonoid-3', 5'-hydroxylase in transgenic tobacco and petunia plants(1) (1999), FEBS Lett., 461, 241-245.
[Shimada 2001] Shimada, Y.; Ohbayashi, M.; Nakano-Shimada, R.; Okinaka, Y.; Kiyokawa, S.; Kikuchi, Y. Genetic engineering of the anthocyanin biosynthetic pathway with flavonoid-3',5'-hydroxylase: specific switching of the pathway in petunia (2001), Plant Cell Rep., 20, 456-462.
[Mori 2004] Mori, S.; Kobayashi, H.; Hoshi, Y.; Kondo, M.; Nakano, M. Heterologous expression of the flavonoid 3',5'-hydroxylase gene of Vinca major alters flower color in transgenic Petunia hybrida (2004), Plant Cell Rep., 22, 415-421.
[Menting 1994] Menting, J.G.T.; Scopes, R.K.; Stevenson, T.W. Characterization of flavonoid 3',5'-hydroxylase in microsomal membrane fraction of Petunia hybrida flowers (1994), Plant Physiol., 106, 633-642.
[de Vetten 1999] de Vetten, N.; ter Horst, J.; van Schaik, H.P.; de Boer, A.; Mol, J.; Koes, R. A cytochrome b5 is required for full activity of flavonoid 3', 5'-hydroxylase, a cytochrome P450 involved in the formation of blue flower colors (1999), Proc. Natl. Acad. Sci. USA, 96, 778-783.
[Robbins 2005] Robbins, M.P.; Bavage, A.D.; Allison, G.; Davies, T.; Hauck, B.; Morris, P. A comparison of two strategies to modify the hydroxylation of condensed tannin polymers in Lotus corniculatus L (2005), Phytochemistry, 66, 991-999.
[Jung 2005] Jung, C.S.; Griffiths, H.M.; De Jong, D.M.; Cheng, S.; Bodis, M.; De Jong, W.S. The potato P locus codes for flavonoid 3',5'-hydroxylase (2005), Theor. Appl. Genet., 110, 269-275.
[Castellarin 2006] Castellarin, S.D.; Di Gaspero, G.; Marconi, R.; Nonis, A.; Peterlunger, E.; Paillard, S.; Adam-Blondon, A.F.; Testolin, R. Colour variation in red grapevines (Vitis vinifera L.): genomic organisation, expression of flavonoid 3-hydroxylase, flavonoid 3,5-hydroxylase genes and related metabolite profiling of red cyanidin-/blue delphinidin-based anthocyanins in berry skin (2006), BMC Genomics, 7, 12.
[Leonard 2006] Leonard, E.; Yan, Y.; Koffas, M.A. Functional expression of a P450 flavonoid hydroxylase for the biosynthesis of plant-specific hydroxylated flavonols in Escherichia coli (2006), Metab. Eng., 8, 172-181.
[Nakatsuka 2006] Nakatsuka, T.; Nishihara, M.; Mishiba, K.; Hirano, H.; Yamamura, S. Two different transposable elements inserted in flavonoid 3,5-hydroxylase gene contribute to pink flower coloration in Gentiana scabra (2006), Mol. Genet. Genomics, 275, 231-241.
[Seitz 2006] Seitz, C.; Eder, C.; Deiml, B.; Kellner, S.; Martens, S.; Forkmann, G. Cloning, functional identification and sequence analysis of flavonoid 3'-hydroxylase and flavonoid 3',5'-hydroxylase cDNAs reveals independent evolution of flavonoid 3,5-hydroxylase in the Asteraceae family (2006), Plant Mol. Biol., 61, 365-381.
[Bogs 2006] Bogs, J.; Ebadi, A.; McDavid, D.; Robinson, S.P. Identification of the flavonoid hydroxylases from grapevine and their regulation during fruit development (2006), Plant Physiol., 140, 279-291.
[Jeong 2006] Jeong, S.T.; Goto-Yamamoto, N.; Hashizume, K.; Esaka, M. Expression of the flavonoid 3'-hydroxylase and flavonoid 3',5'-hydroxylase genes and flavonoid composition in grape (Vitis vinifera) (2006), Plant Sci., 170, 61-69.
[Castellarin 2007a] Castellarin, S.D.; Di Gaspero, G. Transcriptional control of anthocyanin biosynthetic genes in extreme phenotypes for berry pigmentation of naturally occurring grapevines (2007), BMC Plant Biol., 7, 46.
[Seitz 2007a] Seitz, C.; Ameres, S.; Forkmann, G. Identification of the molecular basis for the functional difference between flavonoid 3'-hydroxylase and flavonoid 3',5'-hydroxylase (2007), FEBS Lett., 581, 3429-3434.
[Seo 2007] Seo, J.; Kim, S.W.; Kim, J.; Cha, H.W.; Liu, J.R. Co-expression of flavonoid 3',5'-hydroxylase and flavonoid 3'-hydroxylase accelerates decolorization in transgenic Chrysanthemum petals (2007), J. Plant Biol., 50, 626-631.
[Seitz 2007b] Seitz, C.; Vitten, M.; Steinbach, P.; Hartl, S.; Hirsche, J.; Rathje, W.; Treutter, D.; Forkmann, G. Redirection of anthocyanin synthesis in Osteospermum hybrida by a two-enzyme manipulation strategy (2007), Phytochemistry, 68, 824-833.
[Castellarin 2007b] Castellarin, S.D.; Pfeiffer, A.; Sivilotti, P.; Degan, M.; Peterlunger, E.; DI Gaspero, G. Transcriptional regulation of anthocyanin biosynthesis in ripening fruits of grapevine under seasonal water deficit (2007), Plant Cell Environ., 30, 1381-1399.
[Katsumoto 2007] Katsumoto, Y.; Fukuchi-Mizutani, M.; Fukui, Y.; Brugliera, F.; Holton, T.A.; Karan, M.; Nakamura, N.; Yonekura-Sakakibara, K.; Togami, J.; Pigeaire, A.; Tao, G.Q.; Nehra, N.S.; Lu, C.Y.; Dyson, B.K.; Tsuda, S.; Ashikari, T.; Kusumi, T.; Mason, J.G.; Tanaka, Y. Engineering of the rose flavonoid biosynthetic pathway successfully generated blue-hued flowers accumulating delphinidin (2007), Plant Cell Physiol., 48, 1589-1600.
[Castellarin 2007c] Castellarin, S.D.; Matthews, M.A.; Di Gaspero, G.; Gambetta, G.A. Water deficits accelerate ripening and induce changes in gene expression regulating flavonoid biosynthesis in grape berries (2007), Planta, 227, 101-112.
[Kobayashi 2009] Kobayashi, H.; Suzuki, S.; Tanzawa, F.; Takayanagispi, T. Low expression of flavonoid 3,5-hydroxylase (F3,5H) associated with cyanidin-based anthocyanins in grape leaf (2009), Am. J. Enol. Vitic., 60, 362-367.
[Nakatsuka 2009] Nakatsuka, T.; Mishiba, K.I.; Kubota, A.; Abe, Y.; Yamamura, S.; Nakamura, N.; Tanaka, Y.; Nishihara, M. Genetic engineering of novel flower colour by suppression of anthocyanin modification genes in gentian (2009), J. Plant Physiol., 167, 231-237.
[Akagi 2009] Akagi, T.; Ikegami, A.; Suzuki, Y.; Yoshida, J.; Yamada, M.; Sato, A.; Yonemori, K. Expression balances of structural genes in shikimate and flavonoid biosynthesis cause a difference in proanthocyanidin accumulation in persimmon (Diospyros kaki Thunb.) fruit (2009), Planta, 230, 899-915.
[Nakatsuka 2008] Nakatsuka, A.; Mizuta, D.; Kii, Y.; Miyajima, I.; Kobayashi, N. Isolation and expression analysis of flavonoid biosynthesis genes in evergreen azalea (2008), Sci. Hortic., 118, 314-320.
[Takahashi 2010] Takahashi, R.; Dubouzet, J.G.; Matsumura, H.; Yasuda, K.; Iwashina, T. A new allele of flower color gene W1 encoding flavonoid 35-hydroxylase is responsible for light purple flowers in wild soybean Glycine soja (2010), BMC Plant Biol., 10, 155.
[Olsen 2010] Olsen, K.M.; Hehn, A.; Jugde, H.; Slimestad, R.; Larbat, R.; Bourgaud, F.; Lillo, C. Identification and characterisation of CYP75A31, a new flavonoid 35-hydroxylase, isolated from Solanum lycopersicum (2010), BMC Plant Biol., 10, 21.
[Whang 2011] Whang, S.; Um, W.; Song, I.; Lim, P.; Choi, K.; Park, K.; Kang, K.; Choi, M.; Koo, J. Molecular analysis of anthocyanin biosynthetic genes and control of flower coloration by flavonoid 3',5'-hydroxylase (F3'5'H) in Dendrobium moniliforme (2011), J. Plant Biol., 54, 209-218.
[Wang 2018] Wang, L.; Zhang, J.; Dong, X.; Fu, Z.; Jiang, H.; Zhang, H. Identification and functional analysis of anthocyanin biosynthesis genes in Phalaenopsis hybrids (2018), Biol. Plant., 62, 45-54 .
[Huang 2012] Huang, W.; Sun, W.; Wang, Y. Isolation and molecular characterisation of flavonoid 3-hydroxylase and flavonoid 3, 5-hydroxylase genes from a traditional Chinese medicinal plant, Epimedium sagittatum (2012), Gene, 497, 125-130 .
[Ishiguro 2012] Ishiguro, K.; Taniguchi, M.; Tanaka, Y. Functional analysis of Antirrhinum kelloggii flavonoid 3-hydroxylase and flavonoid 3,5-hydroxylase genes; critical role in flower color and evolution in the genus Antirrhinum (2012), J. Plant Res., 125, 451-456 .
[Hammerbacher 2018] Hammerbacher, A.; Raguschke, B.; Wright, L.; Gershenzon, J. Gallocatechin biosynthesis via a flavonoid 3',5'-hydroxylase is a defense response in Norway spruce against infection by the bark beetle-associated sap-staining fungus Endoconidiophora polonica (2018), Phytochemistry, 148, 78-86 .
[Schwinn 2014] Schwinn, K.; Miosic, S.; Davies, K.; Thill, J.; Gotame, T.P.; Stich, K.; Halbwirth, H. The B-ring hydroxylation pattern of anthocyanins can be determined through activity of the flavonoid 3-hydroxylase on leucoanthocyanidins (2014), Planta, 240, 1003-1010 .
[Jin 2017] Jin, J.; Ma, J.; Yao, M.; Ma, C.; Chen, L. Functional natural allelic variants of flavonoid 3',5'-hydroxylase gene governing catechin traits in tea plant and its relatives (2017), Planta, 245, 523-538 .
[Noda 2018] Noda, N. Recent advances in the research and development of blue flowers (2018), Breed. Sci., 68, 79-87 .
[Noda 2017] Noda, N.; Yoshioka, S.; Kishimoto, S.; Nakayama, M.; Douzono, M.; Tanaka, Y.; Aida, R. Generation of blue chrysanthemums by anthocyanin B-ring hydroxylation and glucosylation and its coloration mechanism (2017), Sci. Adv., 3, e1602785 .